Rtkn: innate immunity interactions
Curated in InnateDB. Organism: Mus musculus.

GOPC physically interacts with Rtkn (physical interaction). gst pull down, PMID 16934893